MNXR193976: Kdo2-lipid IVA acyltransferase

Reaction: alpha-Kdo-(2->4)-alpha-Kdo-(2->6)-lipid IVA (Brucella) (MNXM1132955) + a 27-hydroxyoctacosanoyl-[acp] (MNXM1133853) = alpha-Kdo-(2->4)-alpha-Kdo-(2->6)-(27-hydroxyoctacosanoyl)-lipid IVA (Brucella) (MNXM1132965) + a soluble [acyl-carrier protein] (MNXM740695)
Mass and charge balanced.
EC numbers: 2.3.1.241 (Kdo2-lipid IVA acyltransferase)

The same reaction in each source database:
- MetaCyc RXN2B4Q-66: a 27-hydroxyoctacosanoyl-[acp] + alpha-Kdo-(2->4)-alpha-Kdo-(2->6)-lipid IVA (Brucella) => alpha-Kdo-(2->4)-alpha-Kdo-(2->6)-(27-hydroxyoctacosanoyl)-lipid IVA (Brucella) + a soluble [acyl-carrier protein]
